Pathway figure: Association network of linc-RPIA identified in co-module 1
Paper: Annotating function to differentially expressed LincRNAs in myelodysplastic syndrome using a network-based method. Keqin Liu, et al. Bioinformatics. 2017 Sep 1;33(17):2622-2630. PMC5860060, Fig. 4
Automatic matches of the figure's words to Homo sapiens gene names (unchecked): NRCAM, ROBO2, SPTB, EGFR, DNM2, AP2M1, VASP, NUMB, RANBP9, EVL, RPS6KA2, BCR, RDX, EZR, TRIO, MSN, NCOR2, SRGAP1, CREBBP, SRC, SOS2, NRP2, SMAD4, EP300, PPARA, EBF1, NCOA1, ENAH, RPTOR, HLA-E, PTPN7, AGRN, RGMA

Caption: (A) Association network of linc-RPIA identified in co-module 1. In co-module 1, Linc-RPIA is predicted to regulate cancer-associated genes and is itself regulated by miR-16, miR-182 and miR-429. Most associated pathways are associated with the terms cancer or immune system. The blue squares represent pathways, the green triangles represent miRNAs, the yellow circles represent PCGs in that co-module. (B) Connected functional regulatory network for linc-RPIA. The functional networks were merged using Ingenuity Pathway Analysis (IPA). Linc-RPIA is related to TP53 and may also regulate SHC1 via an interaction with miR-429. The rhombus represents linc-RPIA. Connections between miRNAs and PCGs were obtained from IPA (Color version of this figure is available at Bioinformatics online.)
